CPB2: pathway-derived functional interactions
Reactome functional interaction network. Organism: Homo sapiens.

- CPB2 acts on [activation] UBE2D1.
- CPB2 acts on [catalysis] C3, C5.
- CPB2 inhibits (-) [inhibition] FGA, FGB, FGG.
- CPB2 is acted on by [activation] F2.